ammonia assimilation cycle II

Source: MetaCyc pathway diagram

Processes:
1. ATP + glu + ammonium => gln + H+ + ADP + phosphate
   catalysed by: glutamine synthetase, type II (octamer); glutamine synthetase; GlnA (needs or is activated by Mn2+) (inhibited by D,L- γ-hydroxyphosphinothricin, ser, gly, 2-amino-3-(phosphomethylphosphinyl)propanoate, γ-methylphosphinothricin, his, D-glucosamine 6-phosphate, trp, carbamoyl phosphate, D,L-α-methylphosphinothricin, L-phosphinothricin, CTP, D,L-cyclohexanephosphinothricin, AMP, L-methionine-D,L-sulphoximine, ala); glutamine synthetase, type IV; GluN; GlnN; GlnA; glutamine synthetase, type II (tetramer); GS1; GlnT; glutamine synthetase, type II
2. gln + 2 a reduced ferredoxin [iron-sulfur] cluster + 2 H+ + 2-oxoglutarate => 2 glu + 2 an oxidized ferredoxin [iron-sulfur] cluster
   catalysed by: glutamate synthase (ferredoxin-dependent); glutamate synthase (ferredoxin-dependent) [chloroplast]; GlsF

Identifier: PWY-6964
